Pathway figure: Evasion of the Pattern Recognition Receptor-Type I Interferon (PRR-IFN-I) Pathways by Coronaviruses (CoVs).A simplified schematic of the canonical IFN response after sensing RNA viruses
Paper: Mechanisms of SARS-CoV-2 Transmission and Pathogenesis. Andrew G. Harrison, et al. Trends Immunol. 2020 Dec;41(12):1100-1115. PMC7556779, F5
Candidate Homo sapiens genes, from OCR of the figure and alias matching: IFNAR1, IFNAR2, TYK2, JAK1, CGAS, STAT1, STAT2, MAVS, TBK1, IRF3, IRF7

Caption: Evasion of the Pattern Recognition Receptor-Type I Interferon (PRR-IFN-I) Pathways by Coronaviruses (CoVs).A simplified schematic of the canonical IFN response after sensing RNA viruses. Viral nucleic acid is first recognized by PRRs (e.g., retinoic acid-inducible gene I; RIG-I) that perpetuate signal transduction through an adaptor complex on the mitochondrial (mitochondrial antiviral-signaling protein; MAVS) or endoplasmic reticulum (Stimulator of interferon genes; STING) membrane surface. Here, the PRR–adaptor interactions recruit kinases that converge into a large complex, leading to phosphorylation of interferon regulatory factor 3/7 (IRF3/7) and nuclear factor-κB (NF-κB), transcription factors that enter the nucleus and transcribe IFN genes. Type-I and type-III IFNs then signal in an autocrine or paracrine manner through the Janus kinase 1 (JAK1)/signal transducer and activator of transcription 1 and 2 (STAT1/2) pathway, culminating in antiviral IFN-stimulated gene (ISG) transcription. Listed here are SARS-CoV (CoV), SARS-CoV-2 (CoV-2), and MERS-CoV (M-CoV) IFN-I antagonists, which render these viruses resistant to IFN responses. IFN-III is also implicated in exhibiting potent antiviral effects in lung/intestinal tissues, but the underlying evasion strategies of this pathway for these viruses are currently unknown. SARS-CoV proteins are highlighted in blue, while functions of SARS-CoV-2 and MERS-CoV proteins are highlighted in red and green, respectively. ? denotes that a SARS-CoV-2 protein bound a member of that signaling pathway in [], but further work is necessary to confirm its immunological mechanism. SARS-CoV-2 proteins with * denotes functional conservation with SARS-CoV [, , , ,,, , , , , , , ]. Figure generated with BioRender.
